hexane-6-ol-1,3,4,6-tetracarboxylate (cpd24815) in ModelSEED biochemistry

formula C10H10O9, charge -4, mass 278.0; SMILES O=C([O-])CCC(C(=O)[O-])C(CC(O)C(=O)[O-])C(=O)[O-]; InChIKey DFXLVZGBDKPTEZ-UHFFFAOYSA-J

MetaCyc CPD-7641

Formed in:
- H2O + HTCA => 3 H+ + hexane-6-ol-1,3,4,6-tetracarboxylate (rxn24626)
Consumed in:
- hexane-6-ol-1,3,4,6-tetracarboxylate => 2 H+ + hexane-6-keto-1,3,4,6-tetracarboxylate (rxn24625)